# 4,6-Dichloro-3-methylcatechol + Oxygen <=> 3,5-Dichloro-2-methylmuconate
KEGG reaction R09214

Equation:
4,6-Dichloro-3-methylcatechol + Oxygen <=> 3,5-Dichloro-2-methylmuconate

Compounds:
* Oxygen (C00007, O2)
* 4,6-Dichloro-3-methylcatechol (C18302, C7H6Cl2O2)
* 3,5-Dichloro-2-methylmuconate (C18303, C7H6Cl2O4)

Substrate-product pairs:
* 4,6-Dichloro-3-methylcatechol / 3,5-Dichloro-2-methylmuconate (RC01366)

Pathways:
* Toluene degradation (map00623)
* Microbial metabolism in diverse environments (map01120)

Enzymes:
* (EC 1.13.11.-)

Comment:
* 4,6-dichloro-3-methylcatechol 1,2-dioxygenase
